Organism: Halobacterium salinarum (strain ATCC 29341 / DSM 671 / R1)

Sub-pathway: AMP from ADP
Step 1 of 1: Adenylate kinase, gene adk (OE_3425F), UniProt B0R683, EC 2.7.4.3
  AMP + ATP = 2 ADP [RHEA:12973]
  Location: Cytoplasm
  Function: Catalyzes the reversible transfer of the terminal phosphate group between ATP and AMP. Plays an important role in cellular energy homeostasis and in adenine nucleotide metabolism.
  Evidence for the pathway: by sequence model

Pathway: AMP biosynthesis via salvage pathway (purine metabolism) in Halobacterium salinarum (strain ATCC 29341 / DSM 671 / R1).
